Candidate Homo sapiens genes, from OCR of the figure and alias matching: AKT3, AKT2, PTEN, FOXO3, AKT1, ATG12

Caption: Schematic diagram depicting the signaling pathway for the germline SDHD variants affecting autophagy via PTEN mono-ubiquitination.
Paper: Cowden syndrome-associated germline succinate dehydrogenase complex subunit D (SDHD) variants cause PTEN-mediated down-regulation of autophagy in thyroid cancer cells. Wanfeng Yu, et al. Hum Mol Genet. 2017 Apr 1;26(7):1365-1375. PMC5390680, Figure 8
Pathway figure: Schematic diagram depicting the signaling pathway for the germline SDHD variants affecting autophagy via PTEN mono-ubiquitination
